L-valine biosynthesis in Cryptococcus deneoformans (strain JEC21 / ATCC MYA-565) (Cryptococcus neoformans var. neoformans serotype D)

Class: Amino-acid biosynthesis

Sub-pathway: L-valine from pyruvate
Step 1 of 4: Acetolactate synthase, mitochondrial, gene ILV2 (CNA02570), UniProt Q5KPJ5, EC 2.2.1.6
  2 pyruvate + H(+) = (2S)-2-acetolactate + CO2 [RHEA:25249]
  Cofactors: Mg(2+), thiamine diphosphate
  Location: Mitochondrion
